lipoate biosynthesis (BRENDA pathway; reactions matched in BKMS-react)

1. ATP + (R)-lipoate = lipoyl-AMP + diphosphate
   enzyme: lipoate-protein ligase (EC 6.3.1.20) [Saccharomyces cerevisiae S288C AIM22; Escherichia coli K-12 lplA; Bacillus subtilis subsp. subtilis str. 168 lplJ]; no enzyme assigned
   note: natural substrates
   ids: KEGG R07770; MetaCyc RXN-8654; BRENDA BR48678
2. ATP + octanoic acid + [acyl-carrier protein] = AMP + diphosphate + octanoyl-[acyl-carrier protein]
   enzyme: long-chain-fatty-acid-[acyl-carrier-protein] ligase (EC 6.2.1.20) [Escherichia coli K-12 aas; Arabidopsis thaliana AAE15]; medium-chain-fatty-acid-[acyl-carrier-protein] ligase (EC 6.2.1.47)
   note: natural substrates, generic, protein
   ids: MetaCyc RXN-5741; BRENDA BS215
3. octanoyl-[acyl-carrier protein] + protein = protein 6-N-(octanoyl)lysine + acyl carrier protein
   enzyme: lipoyl(octanoyl) transferase (EC 2.3.1.181) [Homo sapiens LIPT2; Mus musculus Lipt2; Saccharomyces cerevisiae S288C LIP2; Escherichia coli K-12 lipB; Arabidopsis thaliana LIP2P2, LIP2, LIP2P; Bacillus subtilis subsp. subtilis str. 168 lipM]
   note: natural substrates, protein
   ids: BRENDA BR48667
Gene names in square brackets are Swiss-Prot proteins with that EC number.